RPS13 (SGD:S000002471)
GO-CAM causal activity model. Organism: Saccharomyces cerevisiae S288C.

Annotated activities:
- RPS13 acts in maturation of SSU-rRNA from tricistronic rRNA transcript (SSU-rRNA, 5.8S rRNA, LSU-rRNA) [PMID 16246728]
- RPS13 has small ribosomal subunit rRNA binding [PMID 2517480]
- RPS13 has structural constituent of ribosome [PMID 6814480]
Other statements:
- RPS13 (part of 90S preribosome) [PMID 12150911]
- RPS13 (part of cytosolic small ribosomal subunit) [PMID 2517480]